SynGO synapse annotation of RPL7
Organism: Homo sapiens
Type: Gene Ontology causal activity model
Rationale: Human PSD was isolated from neocortical biopsies of nine adults and subjected to mass-spectrometry analysis. Supplementary Table 12 lists 748 proteins that were detected in all three replicates ("consensus hPSD").. Experimental description: "Biopsies of adults"

Annotated activities:
1. activity of RPL7 [PMID 21170055]
   occurs in: postsynaptic density (part of neocortex) [PMID 21170055]

Gene products: RPL7